# LGB321
Type: synthetic organic

Targets:
- Pim-1 proto-oncogene, serine/threonine kinase [PIM1] (inhibitor, inhibition, non-selective; pKi 12.0; human; PMID 24474669)
- Pim-2 proto-oncogene, serine/threonine kinase [PIM2] (inhibitor, inhibition, non-selective; pKi 11.7; human; PMID 24474669)
- Pim-3 proto-oncogene, serine/threonine kinase [PIM3] (inhibitor, inhibition, non-selective; pKi 12.1; human; PMID 24474669)